exodeoxyribonuclease III
EC 3.1.11.2
Class: Hydrolases > Acting on ester bonds > Exodeoxyribonucleases producing 5'-phosphomonoesters
Also called: Escherichia coli exonuclease III; E. coli exonuclease III; endoribonuclease III

Reaction:
Exonucleolytic cleavage in the 3'- to 5'-direction to yield nucleoside 5'-phosphates

Comment:
Preference for double-stranded DNA. Has endonucleolytic activity near apurinic sites on DNA.

Orthologs:
three prime repair exonuclease 1 (TREX1, K10790): human TREX1
AP endonuclease 2 (APEX2, K10772): human APEX2; budding yeast APN2; Arabidopsis AT4G36050
AP endonuclease 1 (APEX1, K10771): human APEX1; budding yeast APN1
cell cycle checkpoint protein (HRAD1, RAD17, K02830): human RAD1; budding yeast RAD17; Arabidopsis AT4G17760
exodeoxyribonuclease III (xthA, xth, K01142): Arabidopsis ARP; E. coli xthA
three prime repair exonuclease 2 (TREX2, K10791): human TREX2
cell cycle checkpoint control protein RAD9A (RAD9A, K10994): human RAD9A; Arabidopsis RAD9

History:
EC 3.1.11.2 created 1972 as EC 3.1.4.27, transferred 1978 to EC 3.1.11.2

References:
Lindahl T et al. Properties of deoxyribonuclease 3 from mammalian tissues. J Biol Chem 244:5014-9 (1969) PMID:5824576
RICHARDSON CC and KORNBERG A. A DEOXYRIBONUCLEIC ACID PHOSPHATASE-EXONUCLEASE FROM ESCHERICHIA COLI. I. PURIFICATION OF THE ENZYME AND CHARACTERIZATION OF THE PHOSPHATASE ACTIVITY. J Biol Chem 239:242-50 (1964) PMID:14114850
RICHARDSON CC et al. A DEOXYRIBONUCLEIC ACID PHOSPHATASE-EXONUCLEASE FROM ESCHERICHIA COLI. II. CHARACTERIZATION OF THE EXONUCLEASE ACTIVITY. J Biol Chem 239:251-8 (1964) PMID:14114851
